Ctf18 Ctf8 Dcc1 subunits of RFC-like complex are essential for perinuclear telomere positioning
GO-CAM causal activity model. Organism: Saccharomyces cerevisiae S288C.
Gene products: CPX-1731, CTF18, CTF8, DCC1

Activities:
1. DNA clamp loader activity, enabled by CPX-1731 [direct assay: PMID 40021844]
   occurs in: nucleus [PMID 40021844]
   part of: DNA-templated DNA replication [PMID 40021844]
2. activity of CTF18 [mutant phenotype: PMID 16525505]
   is causally upstream of or within telomere tethering at nuclear periphery [mutant phenotype: PMID 16525505]
3. activity of CTF8 [mutant phenotype: PMID 16525505]
   is causally upstream of or within telomere tethering at nuclear periphery [mutant phenotype: PMID 16525505]
4. activity of DCC1 [mutant phenotype: PMID 16525505]
   is causally upstream of or within telomere tethering at nuclear periphery [mutant phenotype: PMID 16525505]